Reaction: NADPH + O2 + Fimasartan <-> H2O + NADP+ + BR-A-535 (SABIO-RK)

Homo sapiens: unspecific monooxygenase (EC 1.14.14.1), CYP3A4 (P08684). Source: Role of cytochrome P450 enzymes in fimasartan metabolism in vitro (PMID 29596975).
  - O2 + Fimasartan + NADPH => NADP+ + H2O + BR-A-535; rate law Michaelis-Menten; recombinant; pH 7.4, 37 °C; kcat 0.006 s^-1, kcat/Km(Fimasartan) 80 M^-1 s^-1, Km(Fimasartan) 7.46e-05 M, concentration(unknown compound) 5e-08 M, concentration(Fimasartan) 0 to 0.000729 M